Organism: Arabidopsis thaliana
Source: PlantGSEA

Genes (37):
- SDH3-2 (succinate dehydrogenase 3-2)
- ATCS (Citrate synthase family protein)
- PMDH2 (peroxisomal NAD-malate dehydrogenase 2)
- CSY5 (citrate synthase 5)
- c-NAD-MDH2 (Lactate/malate dehydrogenase family protein)
- FUM1 (fumarase 1)
- FUM2 (FUMARASE 2)
- PMDH1 (peroxisomal NAD-malate dehydrogenase 1)
- SDH1-1 (succinate dehydrogenase 1-1)
- AT5G23250 (Succinyl-CoA ligase, alpha subunit)
- c-NAD-MDH1 (Lactate/malate dehydrogenase family protein)
- CSY1 (citrate synthase 1)
- ACO1 (aconitase 1)
- CSY3 (citrate synthase 3)
- IDH-VI (isocitrate dehydrogenase VI)
- SDH5 (succinate dehydrogenase 5)
- SDH2-3 (succinate dehydrogenase 2-3)
- SDH7 (succinate dehydrogenase subunit)
- c-NAD-MDH3 (Lactate/malate dehydrogenase family protein)
- SDH2-2 (succinate dehydrogenase 2-2)
- SDH1-2 (succinate dehydrogenase 1-2)
- IDH-III (isocitrate dehydrogenase III)
- IDH2 (isocitrate dehydrogenase subunit 2)
- IDH1 (isocitrate dehydrogenase 1)
- AT2G20420 (ATP citrate lyase (ACL) family protein)
- CSY2 (citrate synthase 2)
- AT5G08300 (Succinyl-CoA ligase, alpha subunit)
- IDH-V (isocitrate dehydrogenase V)
- SDH8 (succinate dehydrogenase subunit)
- ACO2
- ACO3 (aconitase 3)
- SDH2-1 (succinate dehydrogenase 2-1)
- SDH6 (succinate dehydrogenase subunit)
- mMDH1 (Lactate/malate dehydrogenase family protein)
- mMDH2 (Lactate/malate dehydrogenase family protein)
- SDH4 (succinate dehydrogenase subunit 4)
- MDH (malate dehydrogenase)

Set: TCA_CYCLE_VARIATION_III_
TCA cycle variation III (eukaryotic)
Collection: other
